Organism: Rattus norvegicus
Source: PhosphoSitePlus regulatory sites

Modified sites with a known effect (1):
- S514 phosphorylation: DTDMKRLsMEIEKEK | domain ERM_C | process: cell growth, altered | PMID 16885985

Protein: Nf2 (NF2, moesin-ezrin-radixin like (MERLIN) tumor suppressor)
Protein type: Cytoskeletal; Motility/polarity/chemotaxis; Tumor suppressor
UniProt: Q63648
